EC 3.5.2.20: isatin hydrolase (BRENDA)
Reaction: isatin + H2O = isatinate
Class: Hydrolases > Acting on carbon-nitrogen bonds, other than peptide bonds > In cyclic amides
Synonyms: IH-b, isatin amidohydrolase, isatin hydrolase A, isatin hydrolase b, LaIHA, RsIHA
MetaCyc pathways: indole-3-acetate degradation II

Protein:
- Bradyrhizobium japonicum, Bradyrhizobium japonicum 110, Bradyrhizobium japonicum 61A24, Bradyrhizobium japonicum USDA122, Mesorhizobium loti, Mesorhizobium loti NZP 2037, Neorhizobium galegae, Neorhizobium galegae HAMBI 540 [Sommer 1996]
- RSc1835 (Q8XYC3); Ralstonia solanacearum [Sommer 2018]
- SIAM614_09648 (A0NLY7); Roseibium aggregatum, Roseibium aggregatum ATCC 25650 [Bjerregaard-Andersen 2014, Sommer 2015]
- SIAM614_30646 (A0P0F0); Roseibium aggregatum, Roseibium aggregatum ATCC 25650 [Sommer 2018]

Natural substrates and products:
- isatin + H2O -> isatinate; Roseibium aggregatum, Ralstonia solanacearum, Roseibium aggregatum ATCC 25650 [Sommer 2018]
- isatin + H2O -> isatinate (the enzyme is involved in the degradation of indole-3-acetic acid); Bradyrhizobium japonicum, Mesorhizobium loti, Neorhizobium galegae, Bradyrhizobium japonicum USDA122, Bradyrhizobium japonicum 61A24, Mesorhizobium loti NZP 2037, Bradyrhizobium japonicum 110, Neorhizobium galegae HAMBI 540 [Sommer 1996]

Substrates and products:
- isatin + H2O -> isatinate; Roseibium aggregatum, Roseibium aggregatum ATCC 25650 [Sommer 2015]
- isatin + H2O -> isatinate (isatin i.e. 1H-indole-2,3-dione; product: isatinate i.e. 2-(2-aminophenyl)-2-oxoacetate); Bradyrhizobium japonicum, Mesorhizobium loti, Neorhizobium galegae, Bradyrhizobium japonicum USDA122, Bradyrhizobium japonicum 61A24, Mesorhizobium loti NZP 2037, Bradyrhizobium japonicum 110, Neorhizobium galegae HAMBI 540 [Sommer 1996]

Metals and ions:
- Cu2+ (35% of the activity compared to Mn2+); Roseibium aggregatum [Sommer 2015]
- Mn2+ (highest hydrolytic activity measured in the presence of Mn2+. The highly conserved Mn2+ binding site is located at the bottom of the substrate-binding pocket. The Mn2+ is found in an octahedral complex coordinated by His69, His73, Asp75, and two water molecules. The Mn2+ binding sites includes Gln219); Roseibium aggregatum [Sommer 2018]
- Mn2+ (the Mn2+ binding sites includes Gln219); Ralstonia solanacearum [Sommer 2018]
- Mn2+ (the enzyme is highly selective for Mn2+ with a dissociation constant determined to be 0.0095 mM); Roseibium aggregatum [Sommer 2015]
- Ni2+ (30% of the activity compared to Mn2+); Roseibium aggregatum [Sommer 2015]

Inhibitors (-):
- thioisatinate; Roseibium aggregatum [Bjerregaard-Andersen 2014]

Ki:
- 0.01 mM for thioisatinate (pH 8.0, temperature not specified in the publication); Roseibium aggregatum [Bjerregaard-Andersen 2014]

KM:
- 0.00967 mM for isatin (pH and temperature not specified in the publication); Ralstonia solanacearum [Sommer 2018]
- 0.011 mM for isatin (pH 9.0, 32°C); Mesorhizobium loti [Sommer 1996]
- 0.0157 mM for isatin (pH and temperature not specified in the publication); Roseibium aggregatum [Sommer 2018]

kcat:
- 80 s-1 for isatin (pH and temperature not specified in the publication); Roseibium aggregatum [Sommer 2018]
- 88 s-1 for isatin (pH and temperature not specified in the publication); Ralstonia solanacearum [Sommer 2018]

Specific activity:
- 0.34 µmol/min/mg (pH 9.0, 32°C); Bradyrhizobium japonicum [Sommer 1996]
- 0.41 µmol/min/mg (pH 9.0, 32°C); Bradyrhizobium japonicum [Sommer 1996]
- 0.611 µmol/min/mg (pH 9.0, 32°C); Bradyrhizobium japonicum [Sommer 1996]
- 0.64 µmol/min/mg (pH 9.0, 32°C); Mesorhizobium loti [Sommer 1996]
- 0.69 µmol/min/mg (pH 9.0, 32°C); Neorhizobium galegae [Sommer 1996]

Function:
- metabolism (the enzyme is involved in the degradation of indole-3-acetic acid); Bradyrhizobium japonicum, Mesorhizobium loti, Neorhizobium galegae [Sommer 1996]

Expression:
- up-regulated (the enzyme is inducible (4-5-fold) by its substrate, isatin); Mesorhizobium loti [Sommer 1996]

Variants:
- S225A (no significant difference in Km or kcat/Km is observed between wild-type enzyme and mutant enzyme. Decrease in melting temperature of 2°C, as compared to wild-type enzyme); Roseibium aggregatum [Bjerregaard-Andersen 2014]
- S225C (the S225C mutant is catalytically activated by the mutation. the biophysical properties of the of the wt and S225C enzyme appear unchanged); Roseibium aggregatum [Bjerregaard-Andersen 2014]

pH optimum:
- 8 (assay at); Roseibium aggregatum [Bjerregaard-Andersen 2014]
- 8.3; Roseibium aggregatum [Sommer 2015]
- 9 (assay at); Bradyrhizobium japonicum, Mesorhizobium loti [Sommer 1996]

pH range:
- 7-9.5 (pH 7.0: about 50% of maximal activity, pH 9.5: about 55% of maximal activity); Roseibium aggregatum [Sommer 2015]

Temperature optimum:
- 32 °C (assay at); Bradyrhizobium japonicum, Mesorhizobium loti [Sommer 1996]

Thermal stability:
- 51 °C (melting temperature of mutant enzyme S225A); Roseibium aggregatum [Bjerregaard-Andersen 2014]
- 53 °C (melting te,perature of wild-type enzyme and mutant enzyme S225C); Roseibium aggregatum [Bjerregaard-Andersen 2014]
- 60 °C (t1/2: 9 min); Roseibium aggregatum [Sommer 2015]

Crystal structure:
- crystal structures of isatin hydrolase from Labrenzia aggregata in the apo and the product state. Apo-isatin hydrolase isoform b is crystallized by vapor diffusion using sitting drop trays with a protein concentration of 20 mg/ml. Crystals appear in 0.2 M calcium acetate, 16% (w/v) PEG3350, and 1 mM MnCl2 and grew within 48 h; Roseibium aggregatum [Bjerregaard-Andersen 2014]
- crystallized at 22°C using a protein concentration of 15 mg/ml in 5 mM Bis-Tris pH 7.0, 100 mM NaCl, and 1.0 mM MnCl2. The enzyme is crystallised by vapour diffusion using sitting drops and by vapour diffusion using hanging drops; Roseibium aggregatum, Ralstonia solanacearum [Sommer 2018]

Cloning:
- recombinantly produced in Escherichia coli; Roseibium aggregatum [Sommer 2015]
- the His6-containing isatin hydrolase isoform b is expressed in Eschertichia coli BL21 AI cells; Roseibium aggregatum [Bjerregaard-Andersen 2014]

Purification:
- partial; Mesorhizobium loti [Sommer 1996]

Application:
- analysis (a fluorescence-based enzymatic assay is developed that can quantify isatin, a putative stress biomarkerin blood samples. A phase extraction of isatin followed by a second phase extraction combined with an enzymatic reaction performed by an isatin hydrolase is used to extract and quantify isatin in whole blood samples); Roseibium aggregatum [Sommer 2015]

Names used:
- IH-b; Roseibium aggregatum [Sommer 2015]
- isatin amidohydrolase; Bradyrhizobium japonicum, Mesorhizobium loti, Neorhizobium galegae [Sommer 1996]
- isatin hydrolase A; Roseibium aggregatum, Ralstonia solanacearum [Sommer 2018]
- isatin hydrolase b; Roseibium aggregatum [Sommer 2015]
- LaIHA; Roseibium aggregatum [Sommer 2018]
- RsIHA; Ralstonia solanacearum [Sommer 2018]

References:
[Bjerregaard-Andersen 2014] Bjerregaard-Andersen, K.; Sommer, T.; Jensen, J.K.; Jochimsen, B.; Etzerodt, M.; Morth, J.P. A proton wire and water channel revealed in the crystal structure of isatin hydrolase (2014), J. Biol. Chem., 289, 21351-21359.
[Sommer 1996] Sommer, M.R.; Jochimsen, B. Identification of enzymes involved in indole-3-acetic acid degradation (1996), Plant Soil, 186, 143-149.
[Sommer 2015] Sommer, T.; Bjerregaard-Andersen, K.; Simensen, S.M.; Jensen, J.K.; Jochimsen, B.; Riss, P.J.; Etzerodt, M.; Morth, J.P. Enzymatic detection and quantification assay of isatin, a putative stress biomarker in blood (2015), ACS Chem. Neurosci., 6, 1353-1360 .
[Sommer 2018] Sommer, T.; Bjerregaard-Andersen, K.; Uribe, L.; Etzerodt, M.; Diezemann, G.; Gauss, J.; Cascella, M.; Morth, J.P. A fundamental catalytic difference between zinc and manganese dependent enzymes revealed in a bacterial isatin hydrolase (2018), Sci. Rep., 8, 13104 .